SIRT1 protects against cerebral ischemic injury in multiple mechanisms
Brain SIRT1 Mediates Metabolic Homeostasis and Neuroprotection. Jing Xu, et al. Front Endocrinol (Lausanne). 2018;9:702. PMC6265504, Figure 6

SIRT1 protects against cerebral ischemic injury in multiple mechanisms. SIRT1 deacetylate p53 to block the p53-induced apoptotic pathway, thus, promoting neuronal survival. SIRT1 deacetylates endothelial nitric oxide synthase (eNOS) to regulate vascular tone and maintain brain blood flow. SIRT1protects against white matter injury in ischemic injury, possible via promoting the oligodendrocyte regeneration. Finally, SIRT1 is required for ischemic preconditioning (IPC) and resveratrol preconditioning (RPC) induced ischemic neuroprotection. Arg, L-arginine, NO, nitric oxide.
